MNXR146638: UDP-N-acetyl-D-glucosamine pyrophosphohydrolase (periplasm)

Reaction: UDP-N-acetyl-alpha-D-glucosamine (MNXM1104529) + H2O (WATER) = UMP (MNXM1104823) + N-acetyl-alpha-D-glucosamine 1-phosphate (MNXM1105798) + 2 H(+) (MNXM1)
Mass and charge balanced.
Compounds:
- UDP-N-acetyl-alpha-D-glucosamine (MNXM1104529; chebi:57705), C17H25N3O17P2, charge -2, SMILES CC(=O)N[C@H]1[C@@H](OP(=O)([O-])OP(=O)([O-])OC[C@H]2O[C@@H](N3C=CC(=O)NC3=O)[C@H](O)[C@@H]2O)O[C@H](CO)[C@@H](O)[C@@H]1O
- H2O (WATER; mnx:WATER), H2O, charge 0, SMILES [H]O[H]
- UMP (MNXM1104823; chebi:57865), C9H11N2O9P, charge -2, SMILES O=C1C=CN([C@@H]2O[C@H](COP(=O)([O-])[O-])[C@@H](O)[C@H]2O)C(=O)N1
- N-acetyl-alpha-D-glucosamine 1-phosphate (MNXM1105798; chebi:57776), C8H14NO9P, charge -2, SMILES CC(=O)N[C@H]1[C@@H](OP(=O)([O-])[O-])O[C@H](CO)[C@@H](O)[C@@H]1O
- H(+) (MNXM1; mnx:PROTON), H, charge 1, SMILES [H+]
EC numbers: 3.6.1.45 (UDP-sugar diphosphatase)

The same reaction in each source database:
- BiGG UACGAMPpp (UDP-N-acetyl-D-glucosamine pyrophosphohydrolase (periplasm)): N-Acetyl-D-glucosamine 1-phosphate + 2 H+ + UMP C9H11N2O9P = H2O H2O + UDP-N-acetyl-D-glucosamine
- Rhea 29547: UDP-N-acetyl-alpha-D-glucosamine + H2O = N-acetyl-alpha-D-glucosamine 1-phosphate + UMP + 2 H(+)
